Organism: Homo sapiens
Source: DisGeNet, disease

Members (21):
BCL10, BCL2, BCL6, BHMT, CASP10, CBS, CHEK2, CSF2, CSF3, CYP2E1, EPHX1, FPGS, HLA-DRB1, IFNA2, MTHFR, PRF1, RAD54B, RAD54L, SHMT1, TFRC, TYMS

Category: Reticulosarcoma